PNKD (paroxysmal nonkinesigenic dyskinesia)
Signalling relations curated in SPIKE. Organism: Homo sapiens.

Upstream: ATM regulates (effect not stated) PNKD by phosphorylation [Matsuoka 2007, PMID 17525332]
Interacts with: MAGEA11 (Y2H) [PMID 16189514, 17145710]